Methionine Metabolism in Escherichia coli SE15
Subsystem of iECSF_1327, a genome-scale metabolic model of Escherichia coli SE15. It holds 14 reactions and 13 genes.

1. S-adenosylhomocysteine nucleosidase (AHCYSNS), EC 3.2.2.9
   S-Adenosyl-L-homocysteine + H2O -> Adenine + S-Ribosyl-L-homocysteine  (cytosol)
   Genes: ECSF_0176

2. S-ribosylhomocysteine cleavage enzyme (RHCCE), EC 4.4.1.21
   S-Ribosyl-L-homocysteine -> 4,5-dihydroxy-2,3-pentanedione + L-Homocysteine  (cytosol)
   Genes: ECSF_2485

3. 4,5-dihydroxy-2,3-pentanedione cyclization (spontaneous) (DHPTDCs2)
   4,5-dihydroxy-2,3-pentanedione -> (2R,4S)-2-methyl-2,4-dihydroxydihydrofuran-3-one  (cytosol)
   Genes: none (spontaneous)

4. (2R,4S)-2-methyl-2,3,3,4-tetrahydroxytetrahydrofuran synthesis (spontaneous) (MTHTHFSs)
   H2O + (2R,4S)-2-methyl-2,4-dihydroxydihydrofuran-3-one -> (2R,4S)-2-methyl-2,3,3,4-tetrahydroxytetrahydrofuran  (cytosol)
   Genes: none (spontaneous)

5. 4,5-dihydroxy-2,3-pentanedione cyclization (spontaneous) (DHPTDCs)
   4,5-dihydroxy-2,3-pentanedione -> H2O + 4-hydroxy-5-methyl-3(2H)-furanone  (cytosol)
   Genes: none (spontaneous)

6. Methionine synthase (METS), EC 2.1.1.13
   5-Methyltetrahydrofolate + L-Homocysteine -> H+ + L-Methionine + 5,6,7,8-Tetrahydrofolate  (cytosol)
   Genes: ECSF_3868 or ECSF_3669

7. Methionine adenosyltransferase (METAT), EC 2.5.1.6
   ATP + H2O + L-Methionine -> S-Adenosyl-L-methionine + Phosphate + Diphosphate  (cytosol)
   Genes: ECSF_2740

8. Methionine oxidation (spontaneous) (METOX1s)
   Hydrogen peroxide + L-Methionine -> H2O + L-Methionine Sulfoxide  (cytosol)
   Genes: none (spontaneous)

9. L-methionine-S-oxide reductase (METSOXR1), EC 1.8.4.14, 1.8.4.13
   L-Methionine Sulfoxide + Reduced thioredoxin -> H2O + L-Methionine + Oxidized thioredoxin  (cytosol)
   Genes: (ECSF_4112 and ECSF_2421) or (ECSF_4112 and ECSF_3620)

10. Methionine oxidation 2 (spontaneous) (METOX2s)
   Hydrogen peroxide + L-Methionine -> H2O + L-methionine-R-sulfoxide  (cytosol)
   Genes: none (spontaneous)

11. L-methionine-R-sulfoxide reductase (METSOXR2), EC 1.8.4.14
   L-methionine-R-sulfoxide + Reduced thioredoxin -> H2O + L-Methionine + Oxidized thioredoxin  (cytosol)
   Genes: (ECSF_1639 and ECSF_2421) or (ECSF_1639 and ECSF_3620)

12. Homoserine O-succinyltransferase (HSST), EC 2.3.1.46
   L-Homoserine + Succinyl-CoA -> CoA + O-Succinyl-L-homoserine  (cytosol)
   Genes: ECSF_3863

13. O-succinylhomoserine lyase (L-cysteine) (SHSL1), EC 2.5.1.48
   L-Cysteine + O-Succinyl-L-homoserine -> L-Cystathionine + H+ + Succinate  (cytosol)
   Genes: ECSF_3799

14. Cystathionine b-lyase (CYSTL), EC 4.4.1.8
   L-Cystathionine + H2O -> L-Homocysteine + Ammonium + Pyruvate  (cytosol)
   Genes: ECSF_1483 or ECSF_2837

Genes: ECSF_0176, ECSF_1483, ECSF_2837, ECSF_3863, ECSF_2740, ECSF_3868, ECSF_3669, ECSF_4112, ECSF_2421, ECSF_3620, ECSF_1639, ECSF_2485, ECSF_3799